Reaction: 2 acetyl-CoA = 3-keto-butanoyl-CoA + CoA
Not balanced or not checked.
Compounds:
- acetyl-CoA (MNXM1104266; chebi:57288), C23H34N7O17P3S, charge -4, SMILES CC(=O)SCCNC(=O)CCNC(=O)[C@H](O)C(C)(C)COP(=O)([O-])OP(=O)([O-])OC[C@H]1O[C@@H](N2C=NC3=C2N=CN=C3N)[C@H](O)[C@@H]1OP(=O)([O-])[O-]
- 3-keto-butanoyl-CoA (MNXM725929; seedM:cpd16780)
- CoA (MNXM727276; chebi:57287), C21H32N7O16P3S, charge -4, SMILES CC(C)(COP(=O)([O-])OP(=O)([O-])OC[C@H]1O[C@@H](N2C=NC3=C2N=CN=C3N)[C@H](O)[C@@H]1OP(=O)([O-])[O-])[C@@H](O)C(=O)NCCC(=O)NCCS

The same reaction in each source database:
- ModelSEED: CoA + 3-keto-butanoyl-CoA = 2 Acetyl-CoA

Names: 3-ketoacyl-CoA thiolase, peroxisomal; 3-ketoacyl-CoA thiolase; POT1_8

Source identifiers: ModelSEED rxn13056
MetaNetX MNXR137317
